Smith-Lemli-Opitz Syndrome (SLOS) (SMP0000389, PW000095)

Organism: Homo sapiens
Category: Disease

Summary
The autosomal recessive disorder Smith-Lemli-Opitz Syndrome (SLOS; SLO Syndrome; RSH; Rutledge Lethal Multiple Congenital Anomaly, Syndrome; Polydactyly, Sex Reversal, Renal Hypoplasia, and Unilobar Lung; Lethal Acrodysgenital Syndrome) is characterized by disordered steroid biosynthesis. It results from a mutation in the DHCR7 gene coding for the enzyme sterol delta-7-reducatase. This enzyme catalyzes the production of cholesterol by reducing the C7-C8 double bond of 7-dehydrocholesterol (7-DHC). SLOS causes the accumulation of 7-dehydrocholesterol and 8-dehydrocholesterol, and a decrease of cholesterol in plasma; and 3-methylglutaconic acid in urine. All patients with SLOS have mental retardation, and symptoms include ambiguous genitalia, hypotonia, microcephaly, syndactyly, limb abnormalities and deformities and polydactyly.

Reactions and transport
1. 2 Acetyl-CoA <=> Acetoacetyl-CoA + Coenzyme A; enzyme: Acetyl-CoA acetyltransferase, cytosolic (ACAT2); EC 2.3.1.9; in Cytoplasm
2. Water + Acetoacetyl-CoA + Acetyl-CoA => 3-Hydroxy-3-methylglutaryl-CoA + Coenzyme A; in Cytoplasm
3. 3-Hydroxy-3-methylglutaryl-CoA + NADPH => NADP + Mevalonic acid + Coenzyme A; enzyme: 3-hydroxy-3-methylglutaryl-coenzyme A reductase (HMGCR); EC 1.1.1.34; in Endoplasmic Reticulum
4. Adenosine triphosphate + Mevalonic acid => Mevalonic acid-5P + Adenosine diphosphate; enzyme: Mevalonate kinase (MVK); EC 2.7.1.36; in Cytoplasm
5. Adenosine triphosphate + Mevalonic acid-5P => (S)-5-Diphosphomevalonic acid + Adenosine diphosphate; enzyme: Phosphomevalonate kinase (PMVK); EC 2.7.4.2; in Peroxisome
6. Adenosine triphosphate + (S)-5-Diphosphomevalonic acid => Carbon dioxide + Isopentenyl pyrophosphate + Adenosine diphosphate + Phosphate; enzyme: Diphosphomevalonate decarboxylase (MVD); EC 4.1.1.33; in Cytoplasm
7. Isopentenyl pyrophosphate <=> Dimethylallylpyrophosphate; enzyme: Isopentenyl-diphosphate Delta-isomerase 1 (IDI1); EC 5.3.3.2; in Peroxisome
8. Dimethylallylpyrophosphate + Isopentenyl pyrophosphate => Geranyl-PP + Pyrophosphate; enzyme: Farnesyl pyrophosphate synthase (FDPS), Geranylgeranyl pyrophosphate synthase (GGPS1); in Cytoplasm
9. Isopentenyl pyrophosphate + Geranyl-PP => Farnesyl pyrophosphate + Pyrophosphate; enzyme: Geranylgeranyl pyrophosphate synthase (GGPS1), Farnesyl pyrophosphate synthase (FDPS); in Cytoplasm
10. 2 Farnesyl pyrophosphate + NADPH => Squalene + 2 Pyrophosphate + NADP; enzyme: Squalene synthase (FDFT1); EC 2.5.1.21; in Endoplasmic Reticulum Membrane
11. Oxygen + Squalene + NADPH => Water + (S)-2,3-Epoxysqualene + NADP; enzyme: Squalene monooxygenase (SQLE); EC 1.14.13.132; in Endoplasmic Reticulum Membrane
12. (S)-2,3-Epoxysqualene => Lanosterol; enzyme: Lanosterol synthase (LSS); EC 5.4.99.7; in Cytoplasm
13. Lanosterol + NADPH <=> 24,25-Dihydrolanosterol + NADP; enzyme: Delta(24)-sterol reductase (DHCR24); EC 1.3.1.72; in Endoplasmic Reticulum Membrane
14. Lanosterol + 3 Oxygen + 3 NADPH => 4 Water + Formic acid + 4,4-Dimethylcholesta-8,14,24-trienol + 3 NADP; enzyme: Lanosterol 14-alpha demethylase (CYP51A1); EC 1.14.13.70; in Endoplasmic Reticulum Membrane
15. NADPH + 4,4-Dimethylcholesta-8,14,24-trienol => 4,4-Dimethyl-5a-cholesta-8,24-dien-3-b-ol + NADP; enzyme: Delta(14)-sterol reductase (TM7SF2); EC 1.3.1.70; in Endoplasmic Reticulum Membrane
16. 4,4-Dimethyl-5a-cholesta-8,24-dien-3-b-ol + 3 Oxygen + 3 NADPH => 4 Water + 4a-Methylzymosterol-4-carboxylic acid + 3 NADP; enzyme: Methylsterol monooxygenase 1 (MSMO1); EC 1.14.13.72; in Endoplasmic Reticulum Membrane
17. 4a-Methylzymosterol-4-carboxylic acid + NADP => Carbon dioxide + NADPH + 3-Keto-4-methylzymosterol; enzyme: Sterol-4-alpha-carboxylate 3-dehydrogenase, decarboxylating (NSDHL); EC 1.1.1.170; in Endoplasmic Reticulum Membrane
18. NADPH + 3-Keto-4-methylzymosterol => 4a-Methylzymosterol + NADP; enzyme: 3-keto-steroid reductase (HSD17B7); in Endoplasmic Reticulum Membrane
19. 4a-Methylzymosterol => Zymosterol intermediate 2; spontaneous; in Cytoplasm
20. Zymosterol intermediate 2 + NADPH => 5a-Cholest-8-en-3b-ol + NADP; enzyme: Delta(24)-sterol reductase (DHCR24); EC 1.3.1.72; in Endoplasmic Reticulum Membrane
21. Zymosterol intermediate 2 => 5a-Cholesta-7,24-dien-3b-ol; enzyme: 3-beta-hydroxysteroid-Delta(8),Delta(7)-isomerase (EBP); EC 5.3.3.5; in Endoplasmic Reticulum Membrane
22. 5a-Cholesta-7,24-dien-3b-ol + NADPH <=> Lathosterol + NADP; enzyme: Delta(24)-sterol reductase (DHCR24); EC 1.3.1.72; in Endoplasmic Reticulum Membrane
23. Oxygen + Lathosterol + NADPH <=> 2 Water + 7-Dehydrocholesterol + NADP; enzyme: Lathosterol oxidase (SC5D); EC 1.14.21.6; in Endoplasmic Reticulum Membrane
24. 7-Dehydrocholesterol => Vitamin D3; spontaneous; in Cytoplasm
25. 7-Dehydrocholesterol => 8-Dehydrocholesterol; spontaneous; in Cytoplasm
26. NADPH + 7-Dehydrocholesterol => Cholesterol + NADP; enzyme: 3-beta-hydroxysteroid-Delta(8),Delta(7)-isomerase (EBP); EC 5.3.3.5; in Endoplasmic Reticulum Membrane
27. Cholesterol + Fatty acid => Water + Cholesterol Ester; enzyme: Sterol O-acyltransferase 1 (SOAT1) in Peroxisome, Lysosomal acid lipase/cholesteryl ester hydrolase (LIPA); EC 3.1.1.13; in Lysosome
28. Lathosterol => 5a-Cholest-8-en-3b-ol; enzyme: 3-beta-hydroxysteroid-Delta(8),Delta(7)-isomerase (EBP); EC 5.3.3.5; in Endoplasmic Reticulum Membrane
29. 5a-Cholesta-7,24-dien-3b-ol => 7-Dehydrodesmosterol; in Cytoplasm
30. 7-Dehydrodesmosterol + NADPH <=> 7-Dehydrocholesterol + NADP; enzyme: Delta(24)-sterol reductase (DHCR24); EC 1.3.1.72; in Endoplasmic Reticulum Membrane
31. 7-Dehydrodesmosterol => Desmosterol; in Cytoplasm
32. Desmosterol + NADPH <=> Cholesterol + NADP; enzyme: Delta(24)-sterol reductase (DHCR24); EC 1.3.1.72; in Endoplasmic Reticulum Membrane
33. 4,4-Dimethyl-5a-cholesta-8,24-dien-3-b-ol + NADPH => 4,4-Dimethyl-5a-cholesta-8-en-3b-ol + NADP; enzyme: Delta(24)-sterol reductase (DHCR24); EC 1.3.1.72; in Endoplasmic Reticulum Membrane

Linked pathways
Butyrate Metabolism (SMP0000073) via Acetoacetyl-CoA; Valine, Leucine, and Isoleucine Degradation (SMP0000032) via Acetyl-CoA; Bile Acid Biosynthesis (SMP0000035) via Cholesterol; Fatty Acid Metabolism (SMP0000051) via Acetyl-CoA; Tryptophan Metabolism (SMP0000063) via Acetyl-CoA; Pyruvate Metabolism (SMP0000060) via Acetoacetyl-CoA, Acetyl-CoA; Steroidogenesis (SMP0000130) via Cholesterol

Proteins
Squalene monooxygenase (SQLE, Q14534); Lysosomal acid lipase/cholesteryl ester hydrolase (LIPA, P38571); Sterol O-acyltransferase 1 (SOAT1, P35610); Acetyl-CoA acetyltransferase, cytosolic (ACAT2, Q9BWD1); Lanosterol 14-alpha demethylase (CYP51A1, Q16850); Sterol-4-alpha-carboxylate 3-dehydrogenase, decarboxylating (NSDHL, Q15738); Squalene synthase (FDFT1, P37268); Methylsterol monooxygenase 1 (MSMO1, Q15800); Delta(14)-sterol reductase (TM7SF2, O76062); Lathosterol oxidase (SC5D, O75845); Lanosterol synthase (LSS, P48449); 3-keto-steroid reductase (HSD17B7, P56937); Farnesyl pyrophosphate synthase (FDPS, P14324); Geranylgeranyl pyrophosphate synthase (GGPS1, O95749); Mevalonate kinase (MVK, Q03426); Isopentenyl-diphosphate Delta-isomerase 1 (IDI1, Q13907); 3-beta-hydroxysteroid-Delta(8),Delta(7)-isomerase (EBP, Q15125); Delta(24)-sterol reductase (DHCR24, Q15392); Phosphomevalonate kinase (PMVK, Q15126); Diphosphomevalonate decarboxylase (MVD, P53602); 3-hydroxy-3-methylglutaryl-coenzyme A reductase (HMGCR, P04035)

Metabolites
(S)-2,3-Epoxysqualene; (S)-5-Diphosphomevalonic acid; 24,25-Dihydrolanosterol; 3-Hydroxy-3-methylglutaryl-CoA; 3-Keto-4-methylzymosterol; 4,4-Dimethyl-5a-cholesta-8,24-dien-3-b-ol; 4,4-Dimethyl-5a-cholesta-8-en-3b-ol; 4,4-Dimethylcholesta-8,14,24-trienol; 4a-Methylzymosterol; 4a-Methylzymosterol-4-carboxylic acid; 5a-Cholest-8-en-3b-ol; 5a-Cholesta-7,24-dien-3b-ol; 7-Dehydrocholesterol; 7-Dehydrodesmosterol; 8-Dehydrocholesterol; Acetoacetyl-CoA; Acetyl-CoA; Adenosine diphosphate; Adenosine triphosphate; Carbon dioxide; Cholesterol; Cholesterol Ester; Coenzyme A; Desmosterol; Dimethylallylpyrophosphate; Farnesyl pyrophosphate; Fatty acid; Formic acid; Geranyl-PP; Isopentenyl pyrophosphate; Lanosterol; Lathosterol; Mevalonic acid; Mevalonic acid-5P; NADP; NADPH; Oxygen; Phosphate; Pyrophosphate; Squalene; Vitamin D3; Water; Zymosterol intermediate 2

References
PMID 8830178, PMID 3812579, PMID 3018967, PMID 1149307, PMID 9024557, PMID 20301322, PMID 12602122, PMID 7911016, PMID 14702039, PMID 14574404